Slitrk3 (MGI:MGI:2679447)
GO-CAM causal activity model. Organism: Mus musculus.

Annotated activities:
- Slitrk3 acts causally upstream of or within axonogenesis [direct assay: PMID 14550773]
- Slitrk3 acts causally upstream of or within postsynaptic density assembly [mutant phenotype: PMID 29107521]
- Slitrk3 acts causally upstream of or within terminal button organization [mutant phenotype: PMID 29107521]
- Slitrk3 acts causally upstream of or within gephyrin clustering involved in postsynaptic density assembly (occurs in hippocampus; occurs in neuron) [genetic interaction: PMID 29107521]
- Slitrk3 acts causally upstream of or within neurotransmitter-gated ion channel clustering (occurs in hippocampus pyramidal cell layer; input Slc32a1) [mutant phenotype: PMID 29107521]
- Slitrk3 acts causally upstream of or within neurotransmitter-gated ion channel clustering (input Slc32a1) [genetic interaction: PMID 29107521]
- Slitrk3 acts causally upstream of or within gephyrin clustering involved in postsynaptic density assembly (occurs in hippocampus pyramidal cell layer) [mutant phenotype: PMID 29107521]
- Slitrk3 acts causally upstream of or within gephyrin clustering involved in postsynaptic density assembly (occurs in hippocampus stratum radiatum) [mutant phenotype: PMID 29107521]
- Slitrk3 acts causally upstream of or within neurotransmitter-gated ion channel clustering (occurs in hippocampus stratum radiatum; input Slc32a1) [mutant phenotype: PMID 29107521]
- Slitrk3 acts causally upstream of or within synaptic transmission, GABAergic (occurs in neuron; occurs in hippocampus) [genetic interaction: PMID 29107521]
- Slitrk3 acts causally upstream of or within neurotransmitter-gated ion channel clustering (occurs in hippocampus; occurs in neuron; input Slc32a1) [RNAi: PMID 29107521]
- Slitrk3 has protein binding; input Ptprd; occurs in hippocampus; occurs in neuron [physical interaction: PMID 29107521]
- Slitrk3 has protein binding; input Nlgn2 [physical interaction: PMID 29107521]
Other statements:
- Slitrk3 (located in GABA-ergic synapse) [direct assay: PMID 29107521]
- Slitrk3 (located in cell surface (part of hippocampus; part of neuron)) [direct assay: PMID 29107521]
- Slitrk3 (located in membrane) [sequence similarity: PMID 14550773]
- gephyrin clustering involved in postsynaptic density assembly (occurs in hippocampus) [RNAi: PMID 29107521]
- synaptic transmission, GABAergic (occurs in hippocampus) [RNAi: PMID 29107521]
- synaptic transmission, GABAergic (occurs in hippocampus) [direct assay: PMID 29107521]
- synaptic transmission, GABAergic (occurs in hippocampus) [mutant phenotype: PMID 29107521]